AARD (Homo sapiens): relations recorded in Comparative Toxicogenomics Database

AARD is affected by benzo[a]pyrene [PMID 27901495]; bisphenol A [PMID 25181051, 27685785, 30245210, 30816183, 32528016, 34947998]; calcitriol [PMID 26485663]; iron dichloride [PMID 35984750]; paracetamol [PMID 22230336]; triclosan [PMID 30510588].